Proposed schematic of intracellular immune response to murine norovirus (MNV) infection
Norovirus immunology: Of mice and mechanisms. Kira L Newman, et al. Eur J Immunol. ;45(10):2742-2757. PMC4636730, F2

Proposed schematic of intracellular immune response to murine norovirus (MNV) infection. MNV may infect macrophages or dendritic cells in the gut. Infected cells sense MNV via MDA-5 and produce IFNs through this or the STAT-1 pathway. Type I IFNs inhibit MNV uncoating via ISG15 and may inhibit replication complex formation via an Atg complex. Type II IFNs block MNV translation via RNA-activated protein kinase (PKR). VF1-related immune suppression by MNV is not included in this schematic.

Candidate Homo sapiens genes, from OCR of the figure and alias matching: ISG15, STAT1, IRF3, IRF7
Candidate Mus musculus genes, from OCR of the figure and alias matching: Isg15, Stat1, Irf3, Irf7
